(4E,6E)-1-(4-hydroxyphenyl)-7-phenylhepta-4,6-dien-3-one (cpd23293) in ModelSEED biochemistry

formula C19H18O2, charge 0, mass 278.0; SMILES O=C(/C=C/C=C/c1ccccc1)CCc1ccc(O)cc1; InChIKey GIXGHUAQPPUMRA-KBXRYBNXSA-N

Synonyms: 1-(4-hydroxyphenyl)-7-phenyl-4,6-heptadien-3-one; 4,6-Heptadien-3-one, 1-(4-hydroxyphenyl)-7-phenyl-, (4E,6E)-

MetaCyc CPD-12205

Formed in:
- (1E,6E)-1-(4-hydroxyphenyl)-7-phenylhepta-1,6-diene-3,5-dione + 2 Donor-H2 <=> H2O + 2 Acceptor + (4E,6E)-1-(4-hydroxyphenyl)-7-phenylhepta-4,6-dien-3-one (rxn21579)
Consumed in:
- (4E,6E)-1-(4-hydroxyphenyl)-7-phenylhepta-4,6-dien-3-one => 1-phenyl-7-(3,4-dihydroxyphenyl)-hepta-1,3-dien-5-one (rxn21578)